Pathway figure: Contemporary multistep, two-dimensional model of human breast cancer progression derived from morphological, immunohistochemical, genetic and gene-expression data
Paper: Preinvasive Breast Cancer. Dennis C. Sgroi. Annu Rev Pathol. ;5:193-221. PMC3918415, Figure 6

Caption: Contemporary multistep, two-dimensional model of human breast cancer progression derived from morphological, immunohistochemical, genetic and gene-expression data. Distinct molecular events occur in normal breast epithelium, giving rise to two distinct divergent molecular pathways within which linear pathological stage progression (horizontal black arrows) and intrastage heterogeneity (i.e., tumor-grade evolution; vertical red dashed arrows) occur. (a) The low grade-like gene-expression molecular pathway is characterized by chromosome 16q loss, predominant estrogen and progesterone receptor expression (ER+, PR+) and a low-grade gene-expression profile populated with genes associated with ER positivity (ER+). This low-grade pathway is observed in preinvasive lesions of both the ductal subtype (light blue rectangles) and lobular subtype (green rectangles). (b) The high grade-like gene-expression molecular pathway is characterized by loss of chromosome 13q; gain of 11q13 and/or amplification of 17q12; infrequent expression of ER and PR; and a high grade-like gene-expression signature populated with genes associated with cell cycle, centrosomal function, and DNA repair. Although pleomorphic atypical ductal hyperplasia (ALH), pleomorphic lobular carcinoma in situ (LCIS), and pleomorphic invasive lobular carcinoma (ILC), phenotypically resemble high grade tumors, immunohistochemical (ER positivity) and genetic (16q loss and 1q gain) data support an evolutionary association with the low grade-like gene-expression molecular pathway. Recent immunohisto-chemical, morphological and genetic data support the concept of intrastage tumor-grade progression (red dashed arrows), which probably accounts for the observation of intratumoral heterogeneity. Light blue and green rectangles denote ductal and lobular morphological subtypes, respectively. Abbreviations: ALH, atypical lobular hyperplasia; DCIS, ductal carcinoma in situ; FEA, flat epithelial atypia; HER+(−), presence (absence) of immunohistochemical expression or HER gene amplification; IDC, invasive ductal carcinoma; −16q, loss of chromosome 16q; +1q, gain of chromosome 1q; −13q, loss of chromosome 13q; +11q13, gain of chromosomal region 11q13; +17q12, amplification of chromosomal region 17q12.
